garcinielliptone FC
Mus musculus, Comparative Toxicogenomics Database, MeSH C573355

Interactions in context:
- garcinielliptone FC inhibits the reaction [Pilocarpine results in decreased activity of ACHE protein] (PMID 24911645)
